MNXR203242: reaction in the MetaNetX namespace

Reaction: AH2 (MNXM1105763) + (2E,6E,10E)-geranylgeranyl-triacetate lactone (MNXM1411816) + O2 (MNXM735438) = (S)-(2E,6E,10E)-epoxygeranylgeranyl-triacetate lactone (MNXM1411817) + A (MNXM35) + H2O (WATER)
Not balanced or not checked.
Compounds:
- AH2 (MNXM1105763; chebi:17499), H4*, charge 0, SMILES [H][*]([H])([H])[H]
- (2E,6E,10E)-geranylgeranyl-triacetate lactone (MNXM1411816; chebi:231737), C26H38O3, charge 0, SMILES CC(C)=CCC/C(C)=C/CC/C(C)=C/CC/C(C)=C/CC1=C(O)C=C(C)OC1=O
- O2 (MNXM735438; chebi:15379), O2, charge 0, SMILES O=O
- (S)-(2E,6E,10E)-epoxygeranylgeranyl-triacetate lactone (MNXM1411817; chebi:231738), C26H38O4, charge 0, SMILES CC1=CC(O)=C(C/C=C(\C)CC/C=C(\C)CC/C=C(\C)CC[C@@H]2OC2(C)C)C(=O)O1
- A (MNXM35; chebi:13193), H4*, charge 0, SMILES [H][*]([H])([H])[H]
- H2O (WATER; mnx:WATER), H2O, charge 0, SMILES [H]O[H]

The same reaction in each source database:
- Rhea 80867: (2E,6E,10E)-geranylgeranyl-triacetate lactone + AH2 + O2 = (S)-(2E,6E,10E)-epoxygeranylgeranyl-triacetate lactone + A + H2O
